Organism: Homo sapiens
Source: CORUM
Cell line: HEK293 cell
Purification: fluorescent resonance energy transfer
Reference: PMID 30647129

Subunits (2):
- HEPH (hephaestin): Hephaestin
- SLC40A1 (solute carrier family 40 member 1): Ferroportin

Complex: HEPH-SLC40A1 complex
It was demonstrated that Fpn and Heph co-localize, and FRET analysis indicated that the two proteins form an iron-efflux complex.
Functions: iron ion transmembrane transport
